Organism: Toxoplasma gondii ME49
Source: Library of Apicomplexan Metabolic Pathways (LAMP)

Enzymes:
- E2-subunit KADH; EC Number: 1.2.4.2; Gene id: TGME49_244200; Protein localisation: Mitochondrion; Localisation data source: Previous publication
- E2-subunit PDH; EC Number: 2.3.1.12; Gene id: TGME49_206610; Protein localisation: Apicoplast; Localisation data source: Apiloc; Previous publication; Orthology transformation from P. falciparum
- Lipoyl (octanoyl)-ACP:protein N-lipoyl (octanoyl) transferase; EC Number: 2.3.1.181; Gene id: TGME49_315640
- Lipoate-protein ligase; EC Number: 2.7.7.63; Gene id: TGME49_271820; Protein localisation: Mitochondrion; Localisation data source: Previous publication
- Lipoic acid synthase; EC Number: 2.8.1.8; Gene id: TGME49_226400; Protein localisation: Apicoplast; Localisation data source: Previous publication; Orthology transformation from P. falciparum

Pathway name: Lipoic acid metabolism

Lipoic acid is an essential cofactor of dehydrogenase enzymes, mainly the E2 subunit of pyruvate dehydrogenase, branched-chain keto-acid dehydrogenase and 2-oxoglutarate dehydrogenase complexes. Lipoic acid is an organic sulphur compound derived from the 8-carbon fatty acid, octanoic acid. In most eukaryotes, lipoic acid is synthesised in mitochondrion and it is consistent with the localisation of above mentioned three complexes in mitochondria. In apicomplexan parasites, pyruvate dehydrogenase complex is localised in the plastid organelle, apicoplast. As the de novo fatty acid biosynthesis via FAS II pathway (fatty acid biosynthesis in the apicoplast) occurs in apicoplast, it is possible to suggest that Toxoplasma gondii can de novo synthesise lipoic acid in the apicoplast. Although other dehydrogenases are located in mitochondria, de novo fatty acid biosynthesis does not take place in apicomplexan mitochondrion. The work by Crawford et al in T. gondii demonstrated that lipoylation of mitochondrial proteins is reduced when the parasites are grown in lipoic acid-deficient medium and no effect was seen with lipoylation of apicoplast proteins. This effect in mitochondrion has also shown to be reversed with exogenous lipoic acid supply [1]. This clearly shows that apicoplast synthesises lipoic acid de novo, whereas mitochondrion salvages it from host. The plasma membrane and mitochondrial transporter which are involved in lipoic acid salvage and mitochondrial localisation are not yet identified in T. gondii genome. The lipoic acid metabolism pathway for Plasmodium falciparum in MPMP is identical to pathway here and Plasmodium also follows the biosynthesis and salvage mechanisms as in T. gondii.

Sources and fates of metabolites:
- substrate Octanoyl-ACP, from Fatty acid biosynthesis in the apicoplast
- product ACP, used in Fatty acid biosynthesis in the apicoplast
- substrate Sulfur, from Host
- product 5'-deoxyadenosine, used in Purine metabolism
- substrate S-adenosylmethionine, from Methionine metabolism
- product L-methionine, used in Methionine metabolism
- substrate Lipoic acid, from Host
